MNXR193984: reaction in the MetaNetX namespace

Reaction: all-trans-retinol + a reduced flavin + O2 = all-trans-retinal + an oxidized flavin + 2 H2O
Not balanced or not checked.
Compounds:
- all-trans-retinol (MNXM1363773; chebi:17336), C20H30O, charge 0, SMILES CC1=C(/C=C/C(C)=C/C=C/C(C)=C/CO)C(C)(C)CCC1
- a reduced flavin (MNXM728238; chebi:62787), C12H11N4O2*, charge 0, SMILES [*]N1C2=CC(C)=C(C)C=C2NC2=C1NC(=O)NC2=O
- O2 (MNXM735438; chebi:15379), O2, charge 0, SMILES O=O
- all-trans-retinal (MNXM1364167; chebi:17898), C20H28O, charge 0, SMILES CC1=C(/C=C/C(C)=C/C=C/C(C)=C/C=O)C(C)(C)CCC1
- an oxidized flavin (MNXM729100; chebi:60531), C12H8N4O2*, charge -1, SMILES [*]N1C2=CC(C)=C(C)C=C2N=C2C(=O)[N-]C(=O)N=C21
- H2O (WATER; mnx:WATER), H2O, charge 0, SMILES [H]O[H]
EC numbers: 1.14.14

The same reaction in each source database:
- MetaCyc RXN66-660: all-trans-retinol + dioxygen + a reduced [NADPH-hemoprotein reductase] => all-trans-retinal + 2 H2O + an oxidized [NADPH-hemoprotein reductase]
